Regulon: NrtR regulon
Species: Mycobacterium avium 104
Database: RegPrecise 3
Biological process: NAD biosynthesis
Effector: Adenosine diphosphate ribose
Regulator family: NrtR
Regulator locus tag: MAV_3192
Regulog: NrtR - Mycobacteriaceae
Regulator type: Transcription factor
Regulation mode: repressor
Size: 4 genes in 2 operons
Method: comparative genomics reconstruction; positions are relative to the first gene's start codon

Regulated operons:
Operon nrtR
  Site: GTTTTCGACTTATAATCGAAAAC at -62 (score 7.6)
  nrtR (MAV_3192): Nudix-related transcriptional regulator NrtR
Operon nadA-nadB-nadC
  Site: GTTTTCGATTATAAGTCGAAAAC at -46 (score 7.6)
  nadA (MAV_3191): Quinolinate synthetase (EC 4.1.99.-)
  nadB (MAV_3190): L-aspartate oxidase (EC 1.4.3.16)
  nadC (MAV_3189): Quinolinate phosphoribosyltransferase [decarboxylating] (EC 2.4.2.19)
